Organism: Homo sapiens
Source: DisGeNet, disease

Members (5):
IGHG1, IGHG2, IGKC, IL1RN, TARS1

Category: Myositis, Focal